Regulon: GalR regulon
Species: Alteromonas macleodii 'Deep ecotype'
Database: RegPrecise 3
Biological process: Galactose utilization
Effector: Galactose
Regulator family: LacI
Regulator locus tag: MADE_00229
Regulog: GalR - Alteromonadales
Regulator type: Transcription factor
Regulation mode: repressor
Size: 6 genes in 4 operons
Method: comparative genomics reconstruction; positions are relative to the first gene's start codon

Regulated operons:
- galT-galK. Site: TAGGGTAAACGTTTAACCCT at -136 (score 6.4). Genes: galT (MADE_00231): Galactose-1-phosphate uridylyltransferase (EC 2.7.7.12); galK (MADE_00232): Galactokinase (EC 2.7.1.6).
- galM. Site: AACGGAAAACGTATAACCTC at -123 (score 5.3). Genes: galM (MADE_00230): Aldose 1-epimerase (EC 5.1.3.3).
- omp_Gal-lacZ. Site: TATGGTAAACGTTTACCCAA at -140 (score 6.1). Genes: omp_Gal (MADE_00241): Predicted galactose-specific outer membrane transporter, TonB-dependent; lacZ (MADE_00239): Beta-galactosidase (EC 3.2.1.23).
- galR. Site: GAGGTTATACGTTTTCCGTT at -169 (score 5.3). Genes: galR (MADE_00229): Transcriptional regulator for galactose utilization, LacI family.
